Pathway figure: In sum, there is a critical clinical need for better understanding and treatment of inflammatory airway disease in general, and mucous cell metaplasia in particular
Paper: The Role of CLCA Proteins in Inflammatory Airway Disease. Anand C. Patel, et al. Annu Rev Physiol. ;71:425-449. PMC4017675, F5
Possible Homo sapiens genes, matched automatically to the figure's text: STAT6, MUC5AC, MUC5B, MUC19

Caption: In sum, there is a critical clinical need for better understanding and treatment of inflammatory airway disease in general, and mucous cell metaplasia in particular. Although work is at an early stage, several lines of evidence already suggest that CLCA proteins (particularly hCLCA1) may be master regulators of mucin gene expression in humans. We have gradually developed the proposal that the airway maintains a special program for host defense and that changes in this same program may lead to airway disease. The same argument can be made for mucus secretion. Thus, under normal circumstances a physiologic level of mucus production allows for mucociliary clearance of particulate matter from the airway and aids in defense against respiratory pathogens. However, if mucus secretion is excessive, it leads to airway obstruction and consequent dysfunction. In both normal and abnormal conditions, there appears to be an immune axis that drives cytokine production, and in turn, a downstream mechanism that translates the cytokine signal into mucin gene expression. In humans, this downstream mechanism features hCLCA1, the first member of a newly defined family of “chloride channel calcium-activated” (CLCA) proteins in humans. It is possible that additional CLCA family members may mediate airway hyperreactivity, but this issue requires further study. In either case, the mechanism for how hCLCA1 might signal to cause mucin gene expression and mucous cell metaplasia is a goal of ongoing studies. Initial analysis of CLCA structure and function suggests that these proteins are secreted and cleaved into fragment polypeptides. We are particularly focused on defining the possibility that hCLCA1 is a secreted protein that is cleaved into an active polypeptide that in turn binds to a receptor on the cell surface and signals to activate mucin gene expression (). This scheme for hCLCA1 (and orthologous mClca3,5,6) control over epithelial behavior can be tested in isolated airway epithelial cells as well as mouse models and then in patients with mucous cell metaplasia due to asthma or COPD or other inflammatory airway diseases. A full understanding of this pathway will eventually provide multiple targets for therapeutic intervention, including modifications of hCLCA1 expression, processing, and signaling. A particular challenge for therapeutic strategies will be to block excessive mucus prduction without compromising host defense and thereby restore proper balance to the mucociliary system.
